Fibrinolysis, decreased
Key event 1866, AOP-Wiki

Level of organisation: Molecular
Component: process negative regulation of fibrinolysis (GO:0051918), action increased
Component: process negative regulation of blood coagulation (GO:0030195), action decreased
Upstream events: Bradykinin system, hyperactivated
Downstream events: Bradykinin system, hyperactivated; Increased, secretion of proinflammatory mediators
Taxa (evidence): human (high)

Part of:
- Decreased fibrinolysis and activated bradykinin system leading to hyperinflammation (AOP 392, as molecular initiating event)

How it works:
Background
Fibrinolysis is an essential and highly regulated physiological process resulting in the enzymatic breakdown of intravascular fibrin in blood clots. The process prevents extensive fibrin deposition and facilitates the degradation of thrombi and microthrombi in any affected organ. Fibrinolysis occurs both within the thrombi, where fibrin strands provide a surface for binding plasminogen (precursor of the primary fibrinolysin, plasmin), as well as on interaction with endothelial cell surfaces. There are many known disorders of fibrinolysis, including congenital and acquired conditions which can result in inadequate or excessively active fibrinolytic pathways. Acquired disorders resulting in hypofibrinolysis include numerous acute and chronic conditions; malignancy, hypothyroidism, autoimmune disorders and alcoholic liver disease (10.1016/j.blre.2014.09.003). Hypoxia has also been demonstrated to promote hypofribrinolysis (10.1172/JCI307). Conversely, disseminated intravascular coagulation (DIC) is one of the better characterized hyperfibrinolytic disorders, associated with systemic inflammation (10.1016/j.blre.2014.09.003). Fibrinolytic pathways act in conjunction with processes regulating coagulation and platelet activity to regulate hemostasis. An imbalance between coagulation and the fibrinolytic pathways leads to coagulopathy and may, if unresolved, lead to bleeding diatheses, thrombosis and inflammation (thromboinflammation).
How the KE works
In normal conditions fibrinolysis begins when tissue plasminogen activator (tPA, gene PLAT), bound to fibrin, and urokinase (uPA, gene PLAU), expressed on the endothelium, converts plasminogen to plasmin. Plasmin breaks down fibrin (which is formed during coagulation), and resolves the fibrin clot. This process results in an increase in the formation of circulating fibrin degradation products (FDP), some of which have been associated with immune activation (Chapin & Hajjar). In addition, D-Dimers, biomarkers for thrombosis, are generated when fibrin polymers get broken down. Fibrin clot formation, activation of coagulation factor XII (FXIIa, also known as the Hageman factor, gene F12) and increased levels of plasminogen, as well as the activation of the bradykinin system by FXIIa-stimulated increased levels of tPA/uPA. A number of endogenous molecules act to prevent excessive clot breakdown; tPA/uPA is inhibited by plasminogen activator inhibitor 1 (PAI-1, encoded by SERPINE1) and C1-inhibitor (C1-INH, encoded by SERPING1) inhibits plasmin (reviewed in 10.1007/s12016-016-8540-0). Other molecules involved in plasmin inhibition include Alpha 2 antiplasmin (encoded by SERPINF2) and alpha 2 macroglobulin (encoded by A2M), each of which contribute uniquely to the precise regulation of thrombus formation and lysis. A balance must be maintained between clot formation and clot breakdown by regulating tPA and uPA.
Fibrinolysis in various diseases, including COVID-19
Fibrinolysis is reported to be dysregulated in several pathologies, including cancer, pulmonary fibrosis, kidney disease, coronary artery disease, rheumatoid arthritis, systemic sclerosis, bone destructive disease, lupus erythematosus, Alzheimer's disease, psoriasis, endometriosis and COVID-19 (reviewed in 10.1016/j.drudis.2020.06.013). In particular, a hypofibrinolysis state has been reported in e.g. COVID-19 patients who have developed acute respiratory distress syndrome (ARDS), which is coupled to high levels of PAI-1 (10.1016/j.drudis.2020.06.013). In addition, reduced levels of transcripts encoding for uPA and the uPA receptor (uPAR) have been reported in the lung tissue of patients with severe COVID-19 (10.7554/eLife.64330).
In COVID-19, the increased levels of PAI-1 have been associated with down-regulated ACE2 activity, which leads to increased angiotensin II (Ang II), which in turn promotes activation of PAI-1 (reviewed in 10.3390/v13010029).
In contrast, hyperfibrinolysis has also been reported in COVID-19 patients, based on high plasmaD-dimer (DDI) levels (10.3389/fphys.2020.596057). Thus, in some cases SARS-COV-2 promotes activation of the coagulation cascade via tissue factor, leading to high levels of fibrin and hyperactivated fibrinolysis with increased levels of plasmin. Plasmin breaks down fibrin and causes high plasma DDI levels which maintain the hyperfibrinolytic state. In acute respiratory distress syndrome (ARDS), plasminogen-plasmin activity has been found to be increased, and the fibrinolytic system is assumed to play a role due to partial inhibition of the tPA/uPA system.

How it is measured or detected:
In vitro systems
Whole human blood model for testing the dysregulation of fibrinolysis. The same model system allows for analysis of any kind of cross talk between blood cells and plasma proteins as reflected in the cascade system (complement, contact, coagulation, fibrinolysis systems activation etc) parameters, other plasma protein alterations and cell phenotypes (flow cytometry, cyto/chemokine generation, protein release etc) (10.1016/j.biomaterials.2015.01.031 , 10.1016/j.nano.2017.12.008 , 10.1080/14686996.2019.1625721).
Near-patient systems
Devices for performing viscoelastic haemostatic assays (VHA) are available in most intensive care units as a near-patient method for evaluating thrombus formation under low shear stress. Outputs of such assays are primarily used in the setting of major haemorrhage to rapidly determine the need for replacement of specific blood products. Importantly, VHA can differentiate causes of coagulopathy, for example, coagulation factor deficiency vs thrombocytopenia vs excessive fibrinolysis. VHA are also able to indicate hypercoagulability; separate outputs demonstrate the contribution of fibrinogen with and without platelet activation (10:1111/bjh.15524).
In addition, transcription profiles of e.g. human bronchial alveolar lavage (BAL) samples can be measured, with targeted analyses focused on downregulation of genes transcribing for proteins involved in the fibrinolytic cascade, e.g. uPA (PLAU), uPAR (PLAUR) (10.7554/eLife.64330).

References:
1. D´Alonzo et al. COVID-19 and pneumonia: a role for the uPA/uPAR system. Drug Discovery Today Volume 25, Issue 8, August 2020, Pages 1528-1534
2. Ekdahl, Kristina N et al. “A human whole-blood model to study the activation of innate immunity system triggered by nanoparticles as a demonstrator for toxicity.” Science and technology of advanced materials vol. 20,1 688-698. 24 Jun. 2019, doi:10.1080/14686996.2019.1625721
3. Bernard, I.; Limonta, D.; Mahal, L.K.; Hobman, T.C. Endothelium Infection and Dysregulation by SARS-CoV-2: Evidence and Caveats in COVID-19. Viruses 2021, 13, 29. https://doi.org/10.3390/v13010029
4. Mast AE, Wolberg AS, Gailani D, Garvin MR, Alvarez C, Miller JI, Aronow B, Jacobson D. SARS-CoV-2 Suppresses Anticoagulant and Fibrinolytic Gene Expression in the Lung. eLife 2021;10:e64330 DOI: 10.7554/eLife.64330
5. Curry N.S, Davenport R, Pavord S, Mallett S.V, Kitchen D, Klein A.A, Maybury H, Collins P.W, Laffan M. The use of viscoelastic haemostatic assays in the management of major bleeding - A British Society for Haematology Guideline. British Journal of Haematology. 2018. doi: 10.1111/bjh.15524
6. Chapin JC & Hajjar KA. Fibrinolysis and the control of blood coagulation. Blood Rev. 2015;29(1):17-24
7. Pinsky DJ, Liao H, Lawson CA, Yan SF, Chen J, Carmeliet P et al. Coordinated Induction of Plasminogen Activator Inhibitor-1 (PAI-1) and Inhibition of Plasminogen Activator Gene Expression by Hypoxia Promotes Pulmonary Vascular Fibrin Deposition. J Clin Invest. 1998;102(5):919-928
8. Hofman, Z., de Maat, S., Hack, C.E. et al. Bradykinin: Inflammatory Product of the Coagulation System. Clinic Rev Allerg Immunol 51, 152–161 (2016). https://doi.org/10.1007/s12016-016-8540-0
9. Jacob et al. COVID-19-Associated Hyper-Fibrinolysis: Mechanism and Implementations. Front. Physiol., 16 December 2020 | https://doi.org/10.3389/fphys.2020.596057
10. Lisa E. Gralinski, Armand Bankhead III, Sophia Jeng, Vineet D. Menachery, Sean Proll, Sarah E. Belisle, Melissa Matzke, Bobbie-Jo M. Webb-Robertson, Maria L. Luna, Anil K. Shukla, Martin T. Ferris, Meagan Bolles, Jean Chang, Lauri Aicher, Katrina M. Waters, Richard D. Smith, Thomas O. Metz, G. Lynn Law, Michael G. Katze, Shannon McWeeney, Ralph S. Baric. Mechanisms of Severe Acute Respiratory Syndrome Coronavirus-Induced Acute Lung Injury. mBio Aug 2013, 4 (4) e00271-13; DOI: 10.1128/mBio.00271-13